Regulator: SPAST
Type: protein
Organism: Homo sapiens
Identifier: Q9UBP0
Protein name: Spastin

Targets:
SPAST up-regulates Neurite_outgrowth (phenotype) (indirect). PMID 15716377
SPAST up-regulates Microtubule_polimerization (phenotype) by cleavage (indirect). PMID 15716377